Mmgt2 (MGI:MGI:2448491)
GO-CAM causal activity model. Organism: Mus musculus.

Annotated activities:
- Mmgt2 has cobalt ion transmembrane transporter activity [direct assay: PMID 18057121]
- Mmgt2 has copper ion transmembrane transporter activity [direct assay: PMID 18057121]
- Mmgt2 has magnesium ion transmembrane transporter activity [direct assay: PMID 18057121]
- Mmgt2 has manganese ion transmembrane transporter activity [direct assay: PMID 18057121]
- Mmgt2 acts causally upstream of or within cobalt ion transport [direct assay: PMID 18057121]
- Mmgt2 acts causally upstream of or within manganese ion transport [direct assay: PMID 18057121]
- Mmgt2 acts causally upstream of or within nickel cation transport [direct assay: PMID 18057121]
- Mmgt2 acts causally upstream of or within magnesium ion transport [direct assay: PMID 18057121]
- Mmgt2 acts causally upstream of or within copper ion transport [direct assay: PMID 18057121]
- Mmgt2 acts causally upstream of or within monoatomic cation transport [direct assay: PMID 18057121]
- Mmgt2 has nickel cation transmembrane transporter activity [direct assay: PMID 18057121]
- Mmgt2 has transmembrane transporter activity [direct assay: PMID 18057121]
Other statements:
- Mmgt2 (located in Golgi apparatus) [direct assay: PMID 18057121]
- Mmgt2 (located in early endosome) [direct assay: PMID 18057121]
- Mmgt2 (located in plasma membrane) [direct assay: PMID 18057121]